isobutyryl-CoA(4-) (Homo sapiens): relations recorded in Recon X
These relations were computed from reaction records, so a cited paper may support only one of the underlying steps.

isobutyryl-CoA(4-) is produced from 3-methyl-2-oxobutanoate [PMID 1429740, 2188967, 2914958, 7918575, 10745006, 11839747 and 1 more]; N-isobutyrylglycine [PMID 3707752]; S(8)-(2-methylpropanoyl)dihydrolipoamide [PMID 1429740, 1943690, 2699399, 7963542, 9665099, 10966480]; coenzyme A(4-) [PMID 1429740, 1943690, 2188967, 2699399, 2914958, 3707752 and 10 more].
isobutyryl-CoA(4-) is used to produce N-isobutyrylglycine [PMID 3707752]; S(8)-(2-methylpropanoyl)dihydrolipoamide [PMID 2699399, 9665099]; coenzyme A(4-) [PMID 2699399, 3707752, 9469587, 9665099, 9819701, 10407780]; methacrylyl-CoA [PMID 3597357, 6401712, 6874697, 9889013, 11013134, 12359132 and 2 more]; ubiquinol-10 [PMID 3597357, 6401712, 6874697, 12855692].
isobutyryl-CoA(4-) reacts with FAD [PMID 11013134]; acetyl-CoA(4-) [PMID 9469587, 9819701, 10407780]; coenzyme Q10 [PMID 3597357, 6401712, 6874697, 12855692]; dihydrolipoamide [PMID 2699399, 9665099]; glycine [PMID 3707752].